Multiple levels of MKP regulation in fungi
Mitogen-Activated Protein Kinase Phosphatases (MKPs) in Fungal Signaling: Conservation, Function, and Regulation. Gema González-Rubio, et al. Int J Mol Sci. 2019 Apr;20(7):1709. PMC6479966, F4

Multiple levels of MKP regulation in fungi. In response to stress, MKP gene expression can be transcriptionally induced by a transcription factor (TF) activated by either the MAPK target of the MKP, another related MAPK pathway, or another route. The stability of the MKP mRNA can be post-transcriptionally regulated by an RNA-binding protein (RBP), which increases the mRNA half-life and thereby the amount of MKP protein. The activity of the RBP can be in turn modulated by phosphorylation by the target MAPK. After translation, the MKP can be further regulated by different post-translational modifications, such as phosphorylation or ubiquitination. MKP phosphorylation is usually exerted by its target MAPK and ubiquitination generally leads to MKP degradation by the proteasome. Numbers designate the fungal MKPs known to be under the regulatory mechanisms indicated by grey arrows: (1) S. cerevisiae Msg5, (2) S. cerevisiae Sdp1, (3) U. maydis Rok1, (4) C. albicans Cpp1, (5) S. pombe Pmp1, and (6) P. oryzae Pmp1.
